Tolrestat (USAN/INN)
KEGG drug D02323
Also called: Alredase (TN)

Properties:
- Formula: C16H14F3NO3S
- Exact mass: 357.0646
- Mol weight: 357.35

Efficacy:
- Hypoglycemic, Aldose reductase inhibitor

Targets:
- AKR1B1

Pathways of the targets:
- Fructose and mannose metabolism (hsa00051)
- Galactose metabolism (hsa00052)

Interactions:
- Drug interaction

Class:
- Antidiabetic agent
- DG01882  Aldose reductase inhibitor

Classification:
- Anatomical Therapeutic Chemical (ATC) classification > A ALIMENTARY TRACT AND METABOLISM > A10 DRUGS USED IN DIABETES > A10X OTHER DRUGS USED IN DIABETES > A10XA Aldose reductase inhibitors > A10XA01 Tolrestat
- Drug groups > Antidiabetic agent > DG01882  Aldose reductase inhibitor
- Target-based classification of drugs > Enzymes > Oxidoreductases (EC1) > Dehydrogenases > AKR1B1

Comment:
- Same as: C01621
- ATC code: A10XA01

Cross-references:
- CAS: 82964-04-3
- PubChem: 7849382
- ChEBI: 48549
- PDB-CCD: TOL[PDBj]
- LigandBox: D02323
- J-GLOBAL: J23.281E
